# Congenital tracheal stenosis
KEGG disease H02600
Category: Congenital malformation

Congenital tracheal stenosis (CTS) is a rare but potentially life-threatening disorder that often leads to severe respiratory insufficiency, particularly in neonates and infants. CTS is characterized by complete cartilaginous rings of the trachea without the membranous portion, resulting in various clinical manifestations. More than half of patients with CTS have other congenital anomalies, particularly cardiovascular disease. Moreover, CTS is often associated with pulmonary agenesis or hypoplasia.

## Classification
- Human diseases in ICD-11 classification > 20 Developmental anomalies > Structural developmental anomalies primarily affecting one body system > Structural developmental anomalies of the respiratory system > LA73  Structural developmental anomalies of trachea

## Cross-references
- ICD-11: LA73.0
- MeSH: C536975
- OMIM: 603569

## References
- Yokoi A. Congenital tracheal stenosis: what should we look at for successful tracheoplasty? Transl Pediatr 7:229-232 (2018) doi:10.21037/tp.2018.07.01
- Hofferberth SC et al. Management of Congenital Tracheal Stenosis. Pediatrics 136:e660-9 (2015) doi:10.1542/peds.2014-3931
